Pathway figure: Proposed mechanism of action for geranylgeraniol
Paper: Geranylgeraniol suppresses the viability of human DU145 prostate carcinoma cells and the level of HMG CoA reductase. Nicolle V. Fernandes, et al. Exp Biol Med (Maywood). ;238(11):1265-1274. PMC4010193, F8

Caption: Proposed mechanism of action for geranylgeraniol. The mevalonate pathway provides FPP and GGPP for the post-translational modification of Ras, lamins and IGF-I receptor, proteins required for cell viability. Geranylgeraniol downregulates the level of HMG CoA reductase, the rate-limiting enzyme in the mevalonate pathway and limits the pool size of FPP and GGPP. Consequently, geranylgeraniol reduces cell viability by inducing cell cycle arrest and apoptosis
